One subsystem of iECDH1ME8569_1439, a genome-scale metabolic model of Escherichia coli DH1: 198 reactions and 183 genes.
The model file names no subsystems; reactions are grouped by the subsystem or pathway that their identifiers have in BiGG, VMH, KEGG or MetaCyc, so a group may be only a fragment of its pathway.

reaction | equation | compartment | EC | gene rule | PMID
3-hydroxycinnamate hydroxylase | 3-hydroxycinnamic acid + H+ + NADH + O2 → 2,3-dihydroxicinnamic acid + H2O + NAD+ | cytosol | 1.14.13.127 | mhpA [ECDH1ME8569_0334] | -
2,3-dihydroxycinnamate 1,2-dioxygenase | 2,3-dihydroxicinnamic acid + O2 → H+ + 2-hydroxy-6-ketononatrienedioate | cytosol | 1.13.11.16 | mhpB [ECDH1ME8569_0335] | -
2-hydroxy-6-ketononotrienedioate hydrolase | H2O + 2-hydroxy-6-ketononatrienedioate → Fumarate + H+ + 2-Oxopent-4-enoate | cytosol | 3.7.1.14 | mhpC [ECDH1ME8569_0336] | -
2-oxopent-4-enoate hydratase | H2O + 2-Oxopent-4-enoate → 4-Hydroxy-2-oxopentanoate | cytosol | 4.2.1.80 | mhpD [ECDH1ME8569_0337] | -
4-hydroxy-2-oxopentanoate aldolase | 4-Hydroxy-2-oxopentanoate → Acetaldehyde + Pyruvate | cytosol | 4.1.3.39, 4.1.2.n4 | mhpE [ECDH1ME8569_0339] | -
Aldehyde dehydrogenase (acetaldehyde, NAD) | Acetaldehyde + H2O + NAD+ → Acetate + 2 H+ + NADH | cytosol | 1.2.1.3, 1.2.1.5 | puuC [ECDH1ME8569_1242] | -
Aldehyde dehydrogenase (acetaldehyde, NADP) | Acetaldehyde + H2O + NADP+ → Acetate + 2 H+ + NADPH | cytosol | 1.2.1.4, 1.2.1.-, 1.2.1.5 | aldB [ECDH1ME8569_3470] | -
2-dehydro-3-deoxy-6-phosphogalactonate aldolase | 2-Dehydro-3-deoxy-D-galactonate 6-phosphate ⇌ Glyceraldehyde 3-phosphate + Pyruvate | cytosol | 4.1.2.21, 4.1.2.55 | dgoA [ECDH1ME8569_3580] | -
Tagatose-bisphosphate aldolase | D-Tagatose 1,6-biphosphate ⇌ Dihydroxyacetone phosphate + Glyceraldehyde 3-phosphate | cytosol | 4.1.2.40 | (kbaZ [ECDH1ME8569_3023] and kbaY [ECDH1ME8569_3028]) or (gatZ [ECDH1ME8569_2029] and gatY [ECDH1ME8569_2030]) | -
L-fuculose 1-phosphate aldolase | L-Fuculose 1-phosphate ⇌ Dihydroxyacetone phosphate + L-Lactaldehyde | cytosol | 4.1.2.17 | ygbL [ECDH1ME8569_2648] or fucA [ECDH1ME8569_2710] | -
Glycerol-3-phosphate dehydrogenase (NADP) | Glycerol 3-phosphate + NADP+ ⇌ Dihydroxyacetone phosphate + H+ + NADPH | cytosol | 1.1.1.94 | gpsA [ECDH1ME8569_3493] | -
Rhamnulose-1-phosphate aldolase | L-Rhamnulose 1-phosphate ⇌ Dihydroxyacetone phosphate + L-Lactaldehyde | cytosol | 4.1.2.19 | rhaD [ECDH1ME8569_3772] | -
Lactaldehyde dehydrogenase | H2O + L-Lactaldehyde + NAD+ → 2 H+ + L-Lactate + NADH | cytosol | 1.2.1.22 | aldA [ECDH1ME8569_1358] | -
Lacaldehyde reductase (S-propane-1,2-diol forming) | H+ + L-Lactaldehyde + NADH ⇌ (S)-Propane-1,2-diol + NAD+ | cytosol | 1.1.1.77 | fucO [ECDH1ME8569_2709] | -
Methylisocitrate lyase | Methylisocitrate ⇌ Pyruvate + Succinate | cytosol | 4.1.3.30 | prpB [ECDH1ME8569_0319] | -
Propanoyl-CoA: succinate CoA-transferase | Propanoyl-CoA + Succinate → Propionate (n-C3:0) + Succinyl-CoA | cytosol | 2.8.3.1 | scpC [ECDH1ME8569_2821] | -
Acetate-CoA ligase (ADP-forming) | ATP + CoA + Propionate (n-C3:0) → ADP + Phosphate + Propanoyl-CoA | cytosol | 6.2.1.13 | acs [ECDH1ME8569_3927] | -
2-methylcitrate synthase | H2O + Oxaloacetate + Propanoyl-CoA → 2-Methylcitrate + CoA + H+ | cytosol | 2.3.3.5 | prpC [ECDH1ME8569_0320] | -
2-methylcitrate dehydratase | 2-Methylcitrate → Cis-2-Methylaconitate + H2O | cytosol | 4.2.1.79 | prpD [ECDH1ME8569_0321] | -
2-methylisocitrate dehydratase | Cis-2-Methylaconitate + H2O ⇌ Methylisocitrate | cytosol | 4.2.1.99 | acnB [ECDH1ME8569_0112] | -
Phosphate acetyltransferase | Phosphate + Propanoyl-CoA → CoA + Propanoyl phosphate | cytosol | 2.3.1.8, 2.3.1.222 | pta [ECDH1ME8569_2234] | -
Propionate kinase | ADP + Propanoyl phosphate ⇌ ATP + Propionate (n-C3:0) | cytosol | 2.7.2.15 | tdcD [ECDH1ME8569_3008] | -
Methylmalonyl-CoA mutase | Succinyl-CoA → (S)-Methylmalonyl-CoA | cytosol | - | scpA [ECDH1ME8569_2818] | -
Methylmalonyl-CoA decarboxylase | H+ + (S)-Methylmalonyl-CoA → CO2 + Propanoyl-CoA | cytosol | 4.1.1.9, 4.1.1.41 | scpB [ECDH1ME8569_2820] | -
Methylmalonyl-CoA mutase | Succinyl-CoA → (R)-Methylmalonyl-CoA | cytosol | 5.4.99.2 | EcDH1_0776 | -
3-(3-hydroxy-phenyl)propionate hydroxylase | 3-(3-hydroxy-phenyl)propionate + H+ + NADH + O2 → 3-(2,3-Dihydroxyphenyl)propanoate + H2O + NAD+ | cytosol | 1.14.13.127 | mhpA [ECDH1ME8569_0334] | -
2,3-dihydroxypheylpropionate 1,2-dioxygenase | 3-(2,3-Dihydroxyphenyl)propanoate + O2 → H+ + 2-Hydroxy-6-oxonona-2,4-diene-1,9-dioate | cytosol | 1.13.11.16 | mhpB [ECDH1ME8569_0335] | -
2-hydroxy-6-ketonona-2,4-dienedioic acid hydrolase | H2O + 2-Hydroxy-6-oxonona-2,4-diene-1,9-dioate → H+ + 2-Oxopent-4-enoate + Succinate | cytosol | 3.7.1.14 | mhpC [ECDH1ME8569_0336] | -
Arabinose-5-phosphate isomerase | D-Ribulose 5-phosphate ⇌ D-Arabinose 5-phosphate | cytosol | 5.3.1.13 | kdsD [ECDH1ME8569_3086] or gutQ [ECDH1ME8569_2618] | -
N-acetylmuramate 6-phosphate hydrolase | N-acetylmuramate 6-phosphate + H2O → N-Acetyl-D-glucosamine 6-phosphate + D-Lactate | cytosol | 4.2.1.126 | murQ [ECDH1ME8569_2362] | -
N-acetylmannosamine 6-phosphate epimerase | N-Acetyl-D-mannosamine 6-phosphate ⇌ N-Acetyl-D-glucosamine 6-phosphate | cytosol | 5.1.3.9 | nanE [ECDH1ME8569_3111] | -
N-acetylglucosamine-6-phosphate deacetylase | N-Acetyl-D-glucosamine 6-phosphate + H2O → Acetate + D-Glucosamine 6-phosphate | cytosol | 3.5.1.25 | nagA [ECDH1ME8569_0635] | -
Glucosamine-6-phosphate deaminase | D-Glucosamine 6-phosphate + H2O → D-Fructose 6-phosphate + Ammonium | cytosol | 3.5.99.6 | nagB [ECDH1ME8569_0636] | -
Allulose 6-phosphate epimerase | Allulose 6-phosphate ⇌ D-Fructose 6-phosphate | cytosol | 5.1.3.- | alsE [ECDH1ME8569_3944] | -
D-fructose 6-phosphate phosphatase | D-Fructose 6-phosphate + H2O → D-Fructose + Phosphate | cytosol | - | ybiV [ECDH1ME8569_0775] | -
Hexokinase (D-fructose:ATP) | ATP + D-Fructose → ADP + D-Fructose 6-phosphate + H+ | cytosol | 2.7.1.1, 2.7.1.4 | mak [ECDH1ME8569_0380] | -
Mannitol-1-phosphate 5-dehydrogenase | D-Mannitol 1-phosphate + NAD+ ⇌ D-Fructose 6-phosphate + H+ + NADH | cytosol | 1.1.1.17 | mtlD [ECDH1ME8569_3484] | -
Mannose-6-phosphate isomerase | D-Mannose 6-phosphate ⇌ D-Fructose 6-phosphate | cytosol | 5.3.1.8 | manA [ECDH1ME8569_1556] | -
Sorbitol-6-phosphate dehydrogenase | NAD+ + D-Sorbitol 6-phosphate ⇌ D-Fructose 6-phosphate + H+ + NADH | cytosol | 1.1.1.140 | srlD [ECDH1ME8569_2615] | -
Xylose isomerase | D-Glucose ⇌ D-Fructose | cytosol | 5.3.1.5 | xylA [ECDH1ME8569_3446] | -
Alpha-amylase | 1,4-alpha-D-glucan → Maltohexaose | cytosol | - | amyA [ECDH1ME8569_1867] | -
Amylomaltase (maltohexaose) | Maltose + Maltohexaose → D-Glucose + Maltoheptaose | cytosol | 2.4.1.25 | malQ [ECDH1ME8569_3295] | -
D-glucose O-acetyltransferase | Acetyl-CoA + D-Glucose ⇌ 6-Acetyl-D-glucose + CoA | cytosol | 2.3.1.79 | maa [ECDH1ME8569_0443] | -
Maltodextrin glucosidase (maltoheptaose) | H2O + Maltoheptaose → D-Glucose + Maltohexaose | cytosol | 3.2.1.20 | malZ [ECDH1ME8569_0388] | -
Maltodextrin glucosidase (maltohexaose) | H2O + Maltohexaose → D-Glucose + Maltopentaose | cytosol | 3.2.1.20 | malZ [ECDH1ME8569_0388] | -
Amylomaltase (maltopentaose) | Maltose + Maltopentaose → D-Glucose + Maltohexaose | cytosol | 2.4.1.25 | malQ [ECDH1ME8569_3295] | -
Maltodextrin phosphorylase (maltohexaose) | Maltohexaose + Phosphate ⇌ D-Glucose 1-phosphate + Maltopentaose | cytosol | 2.4.1.1 | malP [ECDH1ME8569_3296] | -
Maltodextrin phosphorylase (maltopentaose) | Maltopentaose + Phosphate ⇌ D-Glucose 1-phosphate + Maltotetraose | cytosol | 2.4.1.1 | malP [ECDH1ME8569_3296] | -
Maltodextrin phosphorylase (maltoheptaose) | Maltoheptaose + Phosphate ⇌ D-Glucose 1-phosphate + Maltohexaose | cytosol | 2.4.1.1 | malP [ECDH1ME8569_3296] | -
Phosphoglucomutase | D-Glucose 1-phosphate ⇌ D-Glucose 6-phosphate | cytosol | 5.4.2.2, 5.4.2.8, 5.4.2.5 | yqaB [ECDH1ME8569_2605] or pgm [ECDH1ME8569_0646] | -
Fructoselysine phosphate deglycase | Fructoselysine Phosphate + H2O ⇌ D-Glucose 6-phosphate + L-Lysine | cytosol | - | frlB [ECDH1ME8569_3251] | -
Alpha,alpha-trehalose-phosphate synthase (UDP-forming) | D-Glucose 6-phosphate + UDPglucose → H+ + Alpha,alpha'-Trehalose 6-phosphate + UDP | cytosol | 2.4.1.15 | otsA [ECDH1ME8569_1840] | -
Trehalose-6-phosphate hydrolase | H2O + Alpha,alpha'-Trehalose 6-phosphate → D-Glucose 6-phosphate + D-Glucose | cytosol | 3.2.1.93, 3.2.1.122 | treC [ECDH1ME8569_4095] | -
Trehalose-phosphatase | H2O + Alpha,alpha'-Trehalose 6-phosphate → Phosphate + Trehalose | cytosol | 3.1.3.12 | otsB [ECDH1ME8569_1841] | -
Alpha,alpha-trehalase | H2O + Trehalose → 2 D-Glucose | cytosol | 3.2.1.28 | treF [ECDH1ME8569_3398] | -
UDPglucose--hexose-1-phosphate uridylyltransferase | Alpha-D-Galactose 1-phosphate + UDPglucose ⇌ D-Glucose 1-phosphate + UDPgalactose | cytosol | 2.7.7.12 | galT [ECDH1ME8569_0711] | -
UDPglucose 4-epimerase | UDPglucose ⇌ UDPgalactose | cytosol | 5.1.3.2 | galE [ECDH1ME8569_0712] | -
Amylomaltase (maltotetraose) | Maltose + Maltotetraose → D-Glucose + Maltopentaose | cytosol | 2.4.1.25 | malQ [ECDH1ME8569_3295] | -
Maltodextrin glucosidase (maltopentaose) | H2O + Maltopentaose → D-Glucose + Maltotetraose | cytosol | 3.2.1.20, 3.2.1.74 | malZ [ECDH1ME8569_0388] | -
Maltodextrin glucosidase (maltotetraose) | H2O + Maltotetraose → D-Glucose + Maltotriose | cytosol | - | malZ [ECDH1ME8569_0388] | -
Amylomaltase (maltotriose) | Maltose + Maltotriose → D-Glucose + Maltotetraose | cytosol | 2.4.1.25 | malQ [ECDH1ME8569_3295] | -
Maltodextrin glucosidase (maltotriose) | H2O + Maltotriose → D-Glucose + Maltose | cytosol | 3.2.1.20 | malZ [ECDH1ME8569_0388] | -
Maltose O-acetyltransferase | Acetyl-CoA + Maltose ⇌ Acetyl-maltose + CoA | cytosol | 2.3.1.79 | maa [ECDH1ME8569_0443] | -
Alpha-amylase (periplasm) | 1,4-alpha-D-glucan → Maltohexaose | periplasm | - | malS [ECDH1ME8569_3452] | -
Arbutin 6-phosphate glucohydrolase | Arbutin 6-phosphate + H2O → D-Glucose 6-phosphate + Hydroquinone | cytosol | 3.2.1.86 | bglA [ECDH1ME8569_2803] | -
N-Acetylneuraminate lyase | N-Acetylneuraminate → N-Acetyl-D-mannosamine + Pyruvate | cytosol | 4.1.3.3 | nanA [ECDH1ME8569_3113] | -
N-acetyl-D-mannosamine kinase | N-Acetyl-D-mannosamine + ATP → N-Acetyl-D-mannosamine 6-phosphate + ADP + H+ | cytosol | 2.7.1.60 | nanK [ECDH1ME8569_3110] | -
Adenosine hydrolase | Adenosine + H2O → Adenine + D-Ribose | cytosol | 3.2.2.8, 3.2.2.7, 3.2.2.1 | rihC [ECDH1ME8569_0027] | -
Ribokinase | ATP + D-Ribose → ADP + H+ + Alpha-D-Ribose 5-phosphate | cytosol | 2.7.1.15 | rbsK [ECDH1ME8569_3640] | -
Phosphopentomutase | Alpha-D-Ribose 1-phosphate ⇌ Alpha-D-Ribose 5-phosphate | cytosol | 5.4.2.7, 5.4.2.2 | yhfW [ECDH1ME8569_3259] or deoB [ECDH1ME8569_4239] | -
Ribose 5-phosphate phosphatase | H2O + Alpha-D-Ribose 5-phosphate → Phosphate + D-Ribose | cytosol | - | ybiV [ECDH1ME8569_0775] | -
Alcohol dehydrogenase (glycerol) | D-Glyceraldehyde + H+ + NADH ⇌ Glycerol + NAD+ | cytosol | 1.1.1.72, 1.1.1.21 | frmA [ECDH1ME8569_0343] | -
Glycerol dehydrogenase | Glycerol + NAD+ → Dihydroxyacetone + H+ + NADH | cytosol | 1.1.1.6 | gldA [ECDH1ME8569_3814] | -
Dihydroxyacetone phosphotransferase | Dihydroxyacetone + Phosphoenolpyruvate → Dihydroxyacetone phosphate + Pyruvate | cytosol | 2.7.1.121 | dhaK [ECDH1ME8569_1139] and dhaL [ECDH1ME8569_1138] and dhaM [ECDH1ME8569_1137] and ptsH [ECDH1ME8569_2349] and ptsI [ECDH1ME8569_2350] | -
Glycerol kinase | ATP + Glycerol → ADP + Glycerol 3-phosphate + H+ | cytosol | 2.7.1.30 | glpK [ECDH1ME8569_3795] | -
Glycerol-3-phosphatase | Glycerol 3-phosphate + H2O → Glycerol + Phosphate | cytosol | 3.1.3.2, 3.1.3.21 | ybiV [ECDH1ME8569_0775] | -
Aldehyde dehydrogenase (phenylacetaldehyde, NAD) | H2O + NAD+ + Phenylacetaldehyde ⇌ 2 H+ + NADH + Phenylacetic acid | cytosol | 1.2.1.5, 1.2.1.39 | feaB [ECDH1ME8569_1330] | -
Phenylacetate-CoA ligase | ATP + CoA + Phenylacetic acid → AMP + Phenylacetyl-CoA + Diphosphate | cytosol | 6.2.1.30 | paaK [ECDH1ME8569_1342] | -
Ring 1,2-phenylacetyl-CoA epoxidase (NADPH) | H+ + NADPH + O2 + Phenylacetyl-CoA → H2O + NADP+ + Ring 1,2-epoxyphenylacetyl-CoA | cytosol | - | ECDH1ME8569_o0027 and paaB [ECDH1ME8569_1333] and paaC [ECDH1ME8569_1334] and paaD [ECDH1ME8569_1335] and paaE [ECDH1ME8569_1336] | -
Ring 1,2-epoxyphenylacetyl-CoA isomerase (oxepin-CoA forming) | Ring 1,2-epoxyphenylacetyl-CoA ⇌ 2-oxepin-2(3H)-ylideneacetyl-CoA | cytosol | - | paaG [ECDH1ME8569_1338] | -
Oxepin-CoA hydrolase/ 3-oxo-5,6-dehydrosuberyl-CoA semialdehyde dehydrogenase (NADP+) | 2-oxepin-2(3H)-ylideneacetyl-CoA + 2 H2O + NADP+ → 3-oxo-5,6-dehydrosuberyl-CoA + 2 H+ + NADPH | cytosol | - | maoC [ECDH1ME8569_1332] | -
3-oxo-5,6-dehydrosuberyl-CoA thiolase | 3-oxo-5,6-dehydrosuberyl-CoA + CoA → 2,3-dehydroadipyl-CoA + Acetyl-CoA | cytosol | 2.3.1.223 | paaG [ECDH1ME8569_1338] and paaJ [ECDH1ME8569_1341] | -
2,3-dehydroadipyl-CoA hydratase | 2,3-dehydroadipyl-CoA + H2O ⇌ (3S)-3-Hydroxyadipyl-CoA | cytosol | 4.2.1.17 | paaF [ECDH1ME8569_1337] | -
3-hydroxyadipyl-CoA dehydrogenase (NAD+) | (3S)-3-Hydroxyadipyl-CoA + NAD+ ⇌ H+ + NADH + 3-Oxoadipyl-CoA | cytosol | 1.1.1.35, 1.1.1.157 | paaH [ECDH1ME8569_1339] | -
Acetyl-CoA:acetoacetyl-CoA transferase | Acetoacetate + Acetyl-CoA → Acetoacetyl-CoA + Acetate | cytosol | 2.8.3.9, 2.8.3.8 | atoD [ECDH1ME8569_2156] and atoA [ECDH1ME8569_2157] | -
Acetyl-CoA:butyrate-CoA transferase | Acetyl-CoA + Butyrate (n-C4:0) → Acetate + Butanoyl-CoA | cytosol | 2.8.3.8 | atoD [ECDH1ME8569_2156] and atoA [ECDH1ME8569_2157] | -
Acetyl-CoA:hexanoate-CoA transferase | Acetyl-CoA + Hexanoate (n-C6:0) → Acetate + Hexanoyl-CoA (n-C6:0CoA) | cytosol | 2.8.3.8 | atoD [ECDH1ME8569_2156] and atoA [ECDH1ME8569_2157] | -
Aldehyde dehydrogenase (propanal, NADP) | H2O + NADP+ + Propanal → 2 H+ + NADPH + Propionate (n-C3:0) | cytosol | - | aldB [ECDH1ME8569_3470] | -
Aldehyde dehydrogenase (butanal, NAD) | Butanal + H2O + NAD+ → Butyrate (n-C4:0) + 2 H+ + NADH | cytosol | - | - | -
Allose kinase | D-Allose + ATP → ADP + D-Allose 6-phosphate + H+ | cytosol | 2.7.1.55 | alsK [ECDH1ME8569_3943] | -
Allose 6-phosphate isomerase | D-Allose 6-phosphate ⇌ Allulose 6-phosphate | cytosol | 5.3.1.6 | rpiB [ECDH1ME8569_3949] | -
Allantoate amidohydrolase | Allantoate + 2 H2O + 2 H+ → CO2 + 2 Ammonium + (-)-Ureidoglycolate | cytosol | 3.5.3.9 | allC [ECDH1ME8569_0500] | -
Ureidoglycolate dehydrogenase | NAD+ + (-)-Ureidoglycolate → H+ + NADH + Oxalureate | cytosol | 1.1.1.154, 1.1.1.350 | allD [ECDH1ME8569_0501] | -
L-arabinose isomerase | L-Arabinose ⇌ L-Ribulose | cytosol | 5.3.1.4, 5.3.1.5 | araA [ECDH1ME8569_0061] | -
L-ribulokinase (L-ribulose) | ATP + L-Ribulose → ADP + H+ + L-Ribulose 5-phosphate | cytosol | 2.7.1.16 | araB [ECDH1ME8569_0062] | -
L-ribulose-phosphate 4-epimerase | L-Ribulose 5-phosphate ⇌ D-Xylulose 5-phosphate | cytosol | 5.1.3.4 | sgaE [ECDH1ME8569_4055] or sgbE [ECDH1ME8569_3464] or araD [ECDH1ME8569_0060] | -
Altronate hydrolase | D-Altronate → 2-Dehydro-3-deoxy-D-gluconate + H2O | cytosol | 4.2.1.7 | uxaA [ECDH1ME8569_2986] | -
2-dehydro-3-deoxygluconokinase | 2-Dehydro-3-deoxy-D-gluconate + ATP → 2-Dehydro-3-deoxy-D-gluconate 6-phosphate + ADP + H+ | cytosol | 2.7.1.45, 2.7.1.178 | kdgK [ECDH1ME8569_3405] | -
L-ascorbate 6-phosphate lactonase | L-ascorbate-6-phosphate + H2O → 3-keto-L-gulonate-6-phosphate + H+ | cytosol | 3.1.1.- | ulaG [ECDH1ME8569_4049] | -
3-keto-L-gulonate 6-phosphate decarboxylase | 3-keto-L-gulonate-6-phosphate + H+ → CO2 + L-Xylulose 5-phosphate | cytosol | 4.1.1.85 | ulaD [ECDH1ME8569_4053] or sgbH [ECDH1ME8569_3462] | -
L-xylulose 5-phosphate 3-epimerase | L-Xylulose 5-phosphate → L-Ribulose 5-phosphate | cytosol | 5.-.-.-, 5.1.3.22 | ulaE [ECDH1ME8569_4054] | -
Cinnamate dioxygenase | Trans-Cinnamate + H+ + NADH + O2 → Cis-3-(3-carboxyethenyl)-3,5-cyclohexadiene-1,2-diol + NAD+ | cytosol | 1.14.12.19 | hcaE [ECDH1ME8569_2465] and hcaF [ECDH1ME8569_2466] and hcaC [ECDH1ME8569_2467] and hcaD [ECDH1ME8569_2469] | -
2,3-dihydroxycinnamate dehydrogenase | Cis-3-(3-carboxyethenyl)-3,5-cyclohexadiene-1,2-diol + NAD+ → 2,3-dihydroxicinnamic acid + H+ + NADH | cytosol | 1.3.1.87 | hcaB [ECDH1ME8569_2468] | -
Diacetylchitobiose-6-phosphate hydrolase | Diacetylchitobiose-6-phosphate + H2O → N-Acetyl-D-glucosamine 6-phosphate + N-Acetyl-D-glucosamine | cytosol | - | chbF [ECDH1ME8569_1678] | -
Cytidine hydrolase | Cytidine + H2O → Cytosine + D-Ribose | cytosol | 3.2.2.3, 3.2.2.8 | rihB [ECDH1ME8569_2098] or rihA [ECDH1ME8569_0620] or rihC [ECDH1ME8569_0027] | -
2,3-diaminopropionate amonnia lyase | 2,3-diaminopropionate + H2O → 2 Ammonium + Pyruvate | cytosol | 4.3.1.15 | ygeX [ECDH1ME8569_2774] | -
Dihydropteridine reductase | 6,7-Dihydropteridine + 3 H+ + NADPH → NADP+ + 5,6,7,8-tetrahydropteridine | cytosol | 1.5.1.34 | nfsB [ECDH1ME8569_0546] | - Closed in the default model.
Dihydropteridine reductase (NADH) | 6,7-Dihydropteridine + 3 H+ + NADH → NAD+ + 5,6,7,8-tetrahydropteridine | cytosol | 1.5.1.34 | nfsB [ECDH1ME8569_0546] | - Closed in the default model.
2,5-diketo-D-gluconate reductase | 2,5-diketo-D-gluconate + H+ + NADPH → 2-Dehydro-L-gulonate + NADP+ | cytosol | - | dkgB [ECDH1ME8569_0195] or dkgA [ECDH1ME8569_2910] | -
2-Dehydro-L-gulonate reductase to gluconate (NADH) | 2-Dehydro-L-gulonate + H+ + NADH → D-Gluconate + NAD+ | cytosol | - | ghrB [ECDH1ME8569_3432] | -
5-dehydro-D-gluconate reductase | 5-Dehydro-D-gluconate + H+ + NADPH ⇌ D-Gluconate + NADP+ | cytosol | 1.1.1.69 | idnO [ECDH1ME8569_4120] | -
Gluconokinase | ATP + D-Gluconate → 6-Phospho-D-gluconate + ADP + H+ | cytosol | 2.7.1.12 | idnK [ECDH1ME8569_4122] or gntK [ECDH1ME8569_3314] | -
2-Dehydro-L-gulonate reductase to gluconate (NADPH) | 2-Dehydro-L-gulonate + H+ + NADPH → D-Gluconate + NADP+ | cytosol | - | ghrB [ECDH1ME8569_3432] | -
2-dehydro-L-gulonate reductase (NADH) | 2-Dehydro-L-gulonate + H+ + NADH → L-Idonate + NAD+ | cytosol | - | ghrB [ECDH1ME8569_3432] | -
L-idonate 5-dehydrogenase | 5-Dehydro-D-gluconate + H+ + NADH ⇌ L-Idonate + NAD+ | cytosol | 1.1.1.264, 1.1.1.366 | idnD [ECDH1ME8569_4121] | -
2-dehydro-L-gulonate reductase (NADPH) | 2-Dehydro-L-gulonate + H+ + NADPH → L-Idonate + NADP+ | cytosol | - | ghrB [ECDH1ME8569_3432] | -
2,5-diketo-D-gluconate reductase (NADH) | 2,5-diketo-D-gluconate + H+ + NADH → 5-Dehydro-D-gluconate + NAD+ | cytosol | - | ghrB [ECDH1ME8569_3432] | -
L-indonate 5-dehydrogenase (NADP) | 5-Dehydro-D-gluconate + H+ + NADPH → L-Idonate + NADP+ | cytosol | 1.1.1.264 | idnD [ECDH1ME8569_4121] | -
2,5-diketo-D-gluconate reductase (NADPH) | 2,5-diketo-D-gluconate + H+ + NADPH → 5-Dehydro-D-gluconate + NADP+ | cytosol | 1.1.1.215 | ghrB [ECDH1ME8569_3432] | -
2,3 dioxo-L-gulonate reductase | 2,3-Dioxo-L-gulonate + H+ + NADH → 3-Dehydro-L-gulonate + NAD+ | cytosol | 1.1.1.130 | yiaK [ECDH1ME8569_3456] | -
3-keto-L-gulonate kinase | 3-Dehydro-L-gulonate + ATP → 3-keto-L-gulonate-6-phosphate + ADP + H+ | cytosol | 2.7.1.53 | lyx [ECDH1ME8569_3461] | -
D(-)-tartrate dehydratase | D-tartrate → H2O + Oxaloacetate | cytosol | 4.2.1.81 | fumA [ECDH1ME8569_1555] | -
L-fucose isomerase | L-Fucose ⇌ L-fuculose | cytosol | 5.3.1.3 | fucI [ECDH1ME8569_2712] | -
L-fuculokinase | ATP + L-fuculose → ADP + L-Fuculose 1-phosphate + H+ | cytosol | 2.7.1.51 | fucK [ECDH1ME8569_2713] | -
Fructose-1-phosphate kinase | ATP + D-Fructose 1-phosphate → ADP + D-Fructose 1,6-bisphosphate + H+ | cytosol | 2.7.1.56 | fruK [ECDH1ME8569_2104] | -
Fructoselysine 3-epimerase | Psicoselysine ⇌ Fructoselysine | cytosol | - | frlC [ECDH1ME8569_3252] | -
Fructoselysine Kinase | ATP + Fructoselysine → ADP + Fructoselysine Phosphate + H+ | cytosol | - | frlD [ECDH1ME8569_3253] | -
Galactarate dehydratase | D-Galactarate → 5-Dehydro-4-deoxy-D-glucarate + H2O | cytosol | 4.2.1.42 | garD [ECDH1ME8569_3019] | -
5-dehydro-4-deoxyglucarate aldolase | 5-Dehydro-4-deoxy-D-glucarate → 2-Hydroxy-3-oxopropanoate + Pyruvate | cytosol | 4.1.2.20 | garL [ECDH1ME8569_3017] | -
Hydroxypyruvate isomerase | Hydroxypyruvate ⇌ 2-Hydroxy-3-oxopropanoate | cytosol | 5.3.1.22 | hyi [ECDH1ME8569_0492] | -
Tartronate semialdehyde reductase | 2-Hydroxy-3-oxopropanoate + H+ + NADH ⇌ (R)-Glycerate + NAD+ | cytosol | 1.1.1.60 | glxR [ECDH1ME8569_0493] or garR [ECDH1ME8569_3016] | -
L-galactonate oxidoreductase | L-Galactonate + NAD+ → H+ + NADH + D-Tagaturonate | cytosol | 1.1.1. | yjjN [ECDH1ME8569_4215] | -
Glucuronate isomerase (D-galacturonate) | D-Galacturonate ⇌ D-Tagaturonate | cytosol | 5.3.1.12 | uxaC [ECDH1ME8569_2987] | -
Tagaturonate reductase | D-Altronate + NAD+ ⇌ H+ + NADH + D-Tagaturonate | cytosol | 1.1.1.58 | uxaB [ECDH1ME8569_1464] | -
Galactonate dehydratase | D-Galactonate → 2-Dehydro-3-deoxy-D-galactonate + H2O | cytosol | 4.2.1.140, 4.2.1.6 | dgoD [ECDH1ME8569_3579] | -
2-dehydro-3-deoxygalactonokinase | 2-Dehydro-3-deoxy-D-galactonate + ATP → 2-Dehydro-3-deoxy-D-galactonate 6-phosphate + ADP + H+ | cytosol | 2.7.1.58, 2.7.1.178 | dgoK [ECDH1ME8569_3581] | -
Glycerol-2-phosphate phosphatase | Glycerol 2-phosphate + H2O → Glycerol + Phosphate | cytosol | 3.1.3.19 | suhB [ECDH1ME8569_2460] | -
Glycerol 2-phosphate phosphatase (periplasmic) | Glycerol 2-phosphate + H2O → Glycerol + Phosphate | periplasm | 3.1.3.19 | aphA [ECDH1ME8569_3913] | -
Aldose-1-epimerase | Beta D-Galactose → D-Galactose | periplasm | 5.1.3.3 | galM [ECDH1ME8569_0709] | -
A-galactosidase (melibiose) | H2O + Melibiose → D-Galactose + D-Glucose | cytosol | 3.2.1.22 | melA [ECDH1ME8569_3978] | -
Galactokinase | ATP + D-Galactose ⇌ ADP + Alpha-D-Galactose 1-phosphate + H+ | cytosol | 2.7.1.6 | wcaK [ECDH1ME8569_1982] or galK [ECDH1ME8569_0710] | -
Glucarate dehydratase | D-Glucarate → 5-Dehydro-4-deoxy-D-glucarate + H2O | cytosol | 4.2.1.40 | gudX [ECDH1ME8569_2698] or gudD [ECDH1ME8569_2697] | -
Galactitol-1-phosphate dehydrogenase | Galactitol 1-phosphate + NAD+ ⇌ H+ + NADH + D-Tagatose 6-phosphate | cytosol | 1.1.1.251 | gatD [ECDH1ME8569_2025] | -
Phosphofructokinase | ATP + D-Tagatose 6-phosphate → ADP + H+ + D-Tagatose 1,6-biphosphate | cytosol | 2.7.1.11, 2.7.1.144, 2.7.1.56 | pfkA [ECDH1ME8569_3785] | -
Glucuronate isomerase (D-glucuronate) | D-Glucuronate ⇌ D-Fructuronate | cytosol | 5.3.1.12 | uxaC [ECDH1ME8569_2987] | -
Mannonate oxidoreductase | D-Mannonate + NAD+ ⇌ D-Fructuronate + H+ + NADH | cytosol | 1.1.1.57 | uxuB [ECDH1ME8569_4181] | -
Hydroxypyruvate reductase (NADH) | H+ + Hydroxypyruvate + NADH → (R)-Glycerate + NAD+ | cytosol | 1.1.1.26, 1.1.1.29, 1.1.1.81 | ghrA or ghrB [ECDH1ME8569_3432] | -
Hydroxypyruvate reductase (NADPH) | H+ + Hydroxypyruvate + NADPH → (R)-Glycerate + NADP+ | cytosol | 1.1.1.79, 1.1.1.81 | ghrA or ghrB [ECDH1ME8569_3432] | -
B-galactosidase | H2O + Lactose → D-Galactose + D-Glucose | cytosol | 3.2.1.23, 3.2.1.108 | lacZ [ECDH1ME8569_0331] | -
B-galactosidase | H2O + Lactose → D-Galactose + D-Glucose | periplasm | 3.2.1.23, 3.2.1.108 | bglX [ECDH1ME8569_2068] | -
Malate decarboxylating oxidoreductase (decarboxylating) | D-Malate + NAD+ → CO2 + NADH + Pyruvate | cytosol | 1.1.1.83 | yeaU [ECDH1ME8569_1744] | -
Lyxose isomerase | L-Lyxose → L-Xylulose | cytosol | 5.3.1.- | rhaA [ECDH1ME8569_3773] | -
L-xylulokinase | ATP + L-Xylulose → ADP + H+ + L-Xylulose 5-phosphate | cytosol | 2.7.1.53 | araB [ECDH1ME8569_0062] or lyx [ECDH1ME8569_3461] | -
2-O-alpha-mannosyl-6-phosphate-D-glycerate hydrolase | H2O + 2(alpha-D-Mannosyl-6-phosphate)-D-glycerate → (R)-Glycerate + D-Mannose 6-phosphate | cytosol | 3.2.1.170 | mngB [ECDH1ME8569_0690] | -
Mannose 6-phosphate phosphatase | H2O + D-Mannose 6-phosphate → D-Mannose + Phosphate | cytosol | - | ybiV [ECDH1ME8569_0775] | -
Hexokinase (D-mannose:ATP) | ATP + D-Mannose → ADP + H+ + D-Mannose 6-phosphate | cytosol | 2.7.1.1, 2.7.1.7 | - | -
Phosphomannomutase | D-Mannose 1-phosphate ⇌ D-Mannose 6-phosphate | cytosol | 5.4.2.8 | cpsG [ECDH1ME8569_1985] | -
2-Oxobutanoate formate lyase | 2-Oxobutanoate + CoA → Formate + Propanoyl-CoA | cytosol | 2.3.1.54 | ((pflA [ECDH1ME8569_0853] and pflB [ECDH1ME8569_0854]) and yfiD [ECDH1ME8569_2506]) or (pflA [ECDH1ME8569_0853] and pflB [ECDH1ME8569_0854]) or (pflA [ECDH1ME8569_0853] and tdcE [ECDH1ME8569_3007]) | -
Formyl-CoA Transferase | Formyl-CoA(4-) + Oxalate ⇌ Formate + Oxalyl-CoA | cytosol | 2.8.3.16 | frc [ECDH1ME8569_2313] | -
Oxalyl-CoA decarboxylase | H+ + Oxalyl-CoA → CO2 + Formyl-CoA(4-) | cytosol | 4.1.1.8 | oxc [ECDH1ME8569_2312] | -
Phosphoglycolate phosphatase | 2-Phosphoglycolate + H2O → Glycolate + Phosphate | cytosol | 3.1.3.18 | gph [ECDH1ME8569_3264] | -
Glycolate oxidase | Glycolate + Ubiquinone-8 → Glyoxylate + Ubiquinol-8 | cytosol | - | glcD [ECDH1ME8569_2879] and glcF [ECDH1ME8569_2877] and glcE [ECDH1ME8569_2878] | -
Glycolate oxidase | Glycolate + Menaquinone 8 → Glyoxylate + Menaquinol 8 | cytosol | - | glcD [ECDH1ME8569_2879] and glcF [ECDH1ME8569_2877] and glcE [ECDH1ME8569_2878] | -
Glycolate oxidase | 2-Demethylmenaquinone 8 + Glycolate → 2-Demethylmenaquinol 8 + Glyoxylate | cytosol | - | glcD [ECDH1ME8569_2879] and glcF [ECDH1ME8569_2877] and glcE [ECDH1ME8569_2878] | -
Phytase (periplasm) | 6 H2O + Myo-Inositol hexakisphosphate → Myo-Inositol + 6 Phosphate | periplasm | - | appA [ECDH1ME8569_0932] | -
D-mannonate hydrolyase | D-Mannonate → 2-Dehydro-3-deoxy-D-gluconate + H2O | cytosol | 4.2.1.8 | uxuA [ECDH1ME8569_4180] | -
Phosphopentomutase 2 (deoxyribose) | 2-Deoxy-D-ribose 1-phosphate ⇌ 2-Deoxy-D-ribose 5-phosphate | cytosol | 5.4.2.7 | deoB [ECDH1ME8569_4239] | -
Deoxyribose-phosphate aldolase | 2-Deoxy-D-ribose 5-phosphate → Acetaldehyde + Glyceraldehyde 3-phosphate | cytosol | 4.1.2.4 | deoC [ECDH1ME8569_4237] | -
Phenylpropanoate Dioxygenase | H+ + NADH + O2 + Phenylpropanoate → Cis-3-(3-carboxyethyl)-3,5-cyclohexadiene-1,2-diol + NAD+ | cytosol | 1.14.12.19 | hcaE [ECDH1ME8569_2465] and hcaF [ECDH1ME8569_2466] and hcaC [ECDH1ME8569_2467] and hcaD [ECDH1ME8569_2469] | -
2,3-dihydroxyphenylpropionate dehydrogenase | Cis-3-(3-carboxyethyl)-3,5-cyclohexadiene-1,2-diol + NAD+ → 3-(2,3-Dihydroxyphenyl)propanoate + H+ + NADH | cytosol | 1.3.1.87 | hcaB [ECDH1ME8569_2468] | -
L-rhamnose isomerase | L-Rhamnose ⇌ L-Rhamnulose | cytosol | 5.3.1.14 | rhaA [ECDH1ME8569_3773] | -
Rhamnulokinase | ATP + L-Rhamnulose → ADP + H+ + L-Rhamnulose 1-phosphate | cytosol | 2.7.1.5 | rhaB [ECDH1ME8569_3774] | -
Ribose 1-phosphokinase | ATP + Alpha-D-Ribose 1-phosphate → ADP + H+ + D-Ribose 1,5-bisphosphate | cytosol | - | - | -
Ribose-1,5-bisphosphokinase | ATP + D-Ribose 1,5-bisphosphate → ADP + 5-Phospho-alpha-D-ribose 1-diphosphate | cytosol | 2.7.4.23 | phnN [ECDH1ME8569_3953] | -
Ribose 5-phosphate phosphatase | H2O + Alpha-D-Ribose 5-phosphate → Phosphate + D-Ribose | periplasm | - | aphA [ECDH1ME8569_3913] | -
Alpha,alpha-trehalase (periplasm) | H2O + Trehalose → 2 D-Glucose | periplasm | 3.2.1.28 | treA [ECDH1ME8569_1136] | -
UDP-D-glucuronate pyrophosphohydrolase (periplasm) | H2O + UDP-D-glucuronate → D-Glucuronate 1-phosphate + 2 H+ + UMP | periplasm | - | ushA [ECDH1ME8569_0464] | -
Glucuronate 1-phosphate phosphatase (periplasm) | D-Glucuronate 1-phosphate + H2O → D-Glucuronate + Phosphate | periplasm | - | - | -
UDP-N-acetyl-D-galactosamine pyrophosphohydrolase (periplasm) | H2O + UDP-N-acetyl-D-galactosamine → N-Acetyl-D-galactosamine 1-phosphate + 2 H+ + UMP | periplasm | 3.6.1.45 | ushA [ECDH1ME8569_0464] | -
N-acetyl-D-galactosamine 1-phosphatase (periplasm) | N-Acetyl-D-galactosamine 1-phosphate + H2O → N-Acetyl-D-galactosamine + Phosphate | periplasm | 3.1.3.10 | - | -
UDP-N-acetyl-D-glucosamine pyrophosphohydrolase (periplasm) | H2O + UDP-N-acetyl-D-glucosamine → N-Acetyl-D-glucosamine 1-phosphate + 2 H+ + UMP | periplasm | 3.6.1.45 | ushA [ECDH1ME8569_0464] | -
N-acetyl-D-glucosamine 1-phosphatase (periplasm) | N-Acetyl-D-glucosamine 1-phosphate + H2O → N-Acetyl-D-glucosamine + Phosphate | periplasm | 3.1.3.10 | - | -
UDPgalactose pyrophosphohydrolase | H2O + UDPgalactose → Alpha-D-Galactose 1-phosphate + 2 H+ + UMP | periplasm | 3.6.1.45 | ushA [ECDH1ME8569_0464] | -
D-galactose 1-phosphatase | Alpha-D-Galactose 1-phosphate + H2O → D-Galactose + Phosphate | periplasm | 3.1.3.94 | agp [ECDH1ME8569_0956] | -
Uridine hydrolase | H2O + Uridine → D-Ribose + Uracil | cytosol | 3.2.2.3 | rihB [ECDH1ME8569_2098] or rihA [ECDH1ME8569_0620] or rihC [ECDH1ME8569_0027] | -
UDPglucose pyrophosphohydrolase | H2O + UDPglucose → D-Glucose 1-phosphate + 2 H+ + UMP | periplasm | 3.6.1.8, 3.6.1.45, 3.6.1.9 | ushA [ECDH1ME8569_0464] | -
L(+)-tartrate dehydratase | L-tartrate → H2O + Oxaloacetate | cytosol | 4.2.1.32 | ttdA [ECDH1ME8569_2958] and ECDH1ME8569_o0061 | -
Xylose isomerase | D-Xylose ⇌ D-Xylulose | cytosol | 5.3.1.5 | xylA [ECDH1ME8569_3446] | -
Xylulokinase | ATP + D-Xylulose → ADP + H+ + D-Xylulose 5-phosphate | cytosol | 2.7.1.17 | araB [ECDH1ME8569_0062] or xylB [ECDH1ME8569_3445] | -
Taurine dioxygenase | 2-Oxoglutarate + O2 + Taurine → Aminoacetaldehyde + CO2 + H+ + Sulfite + Succinate | cytosol | 1.14.11.17 | tauD [ECDH1ME8569_0355] | -
D Tagatose 1 phosphate kinase | ATP + D-Tagatose-1-phosphate → ADP + H+ + D-Tagatose 1,6-biphosphate | cytosol | - | EcDH1_1919 | -
Chitobiose-6-phosphate hydrolase | Chitobiose-6-phosphate + H2O → N-Acetyl-D-glucosamine 6-phosphate + N-Acetyl-D-glucosamine | cytosol | - | EcDH1_1908 | - Closed in the default model.
L-fucose isomerase | D Arabinose ⇌ D-Ribulose | cytosol | 5.3.1.3 | EcDH1_0886 | -
Galactosamine-6-phosphate isomerase | N Acetyl D galactosamine 6 phosphate → D-Tagatose 6-phosphate | cytosol | - | EcDH1_0564 | -
Gamma-glutamyl-gamma-aminobutyric acid hydrolase | Gamma-glutamyl-gamma aminobutyric acid + H2O → 4-Aminobutanoate + L-Glutamate | cytosol | 3.5.1.94 | puuD [ECDH1ME8569_1240] | -
Gamma glutamyl putrescine synthase | ATP + L-Glutamate + Putrescine → ADP + Gamma-glutamyl-putrescine + H+ + Phosphate | cytosol | 6.3.1.11 | puuA [ECDH1ME8569_1239] | -
Gamma glutamyl putrescine oxidase | Gamma-glutamyl-putrescine + H2O + O2 → Gamma-glutamyl-gamma-butyraldehyde + Hydrogen peroxide + Ammonium | cytosol | - | puuB [ECDH1ME8569_1243] | -
Gamma-glutamyl-gamma aminobutyric acid dehydrogenase | Gamma-glutamyl-gamma-butyraldehyde + H2O + NADP+ ⇌ Gamma-glutamyl-gamma aminobutyric acid + 2 H+ + NADPH | cytosol | 1.2.1.- | puuC [ECDH1ME8569_1242] | -

Subsystem: Alternate Carbon Metabolism